# eGlu
Type: synthetic organic

Targets:
1. mGlu2 receptor [Grm2] (antagonist; pKi 4.4-4.6; rat; PMID 9504391, 10884552)
2. mGlu3 receptor [Grm3] (antagonist; pKi 5.4; rat; PMID 10884552)